RHEA:46608: non-specific serine/threonine protein kinase (part 3 of 10)

- Aspergillus fumigatus (strain ATCC MYA-4609 / CBS 101355 / FGSC A1100 / Af293) (Neosartorya fumigata): ste20, Serine/threonine-protein kinase ste20 (Q4WHP3); mkk2, Mitogen-activated protein kinase kinae mkk2 (Q4WJJ0; physiological direction left-to-right; experimental; PMID:19715768); ireA, Serine/threonine-protein kinase/endoribonuclease ireA (Q4WKP8; physiological direction left-to-right; by similarity); atg1, Serine/threonine-protein kinase atg1 (Q4WPF2; by similarity); mpkA, Mitogen-activated protein kinase mpkA (Q4WQR3; physiological direction left-to-right; experimental; PMID:33705521); sakA, Mitogen-activated protein kinase sakA (Q4WSF6; physiological direction left-to-right; by similarity); bur1, Serine/threonine-protein kinase bur1 (Q4WTN5); mpkC, Mitogen-activated protein kinase mpkC (Q4WUN7; by similarity); pkcA, Protein kinase C (Q4WVG0); tel1, Serine/threonine-protein kinase tel1 (Q4WVM7); AFUA_5G14870, Serine/threonine protein kinase AFUA_5G14870 (Q4WW94; curator inference); bck1, Mitogen-activated protein kinase kinae kinase bck1 (Q4WXY0; physiological direction left-to-right; experimental; PMID:19715768); ssn3, Serine/threonine-protein kinase ssn3 (Q4WYR6); bud32, EKC/KEOPS complex subunit bud32 (Q4WYU4; by similarity); ypkA, Serine/threonine protein kinase ypkA (Q4X1A8; curator inference)
- Aspergillus nidulans (Emericella nidulans): cmkC, Calcium/calmodulin-dependent protein kinase kinase cmkC (Q9Y898; experimental; PMID:10988293); cmkB, Calcium/calmodulin-dependent protein kinase cmkB (Q9Y899; experimental; PMID:10988293)
- Aspergillus nidulans (strain FGSC A4 / ATCC 38163 / CBS 112.46 / NRRL 194 / M139) (Emericella nidulans): cbk1, Serine/threonine-protein kinase cbk1 (P0C1B1); nimA, G2-specific protein kinase nimA (P11837); nimX, Cyclin-dependent kinase 1 (Q00646; by similarity); cmkA, Calcium/calmodulin-dependent protein kinase cmkA (Q00771; experimental; PMID:2835766, PMID:8898358); sepH, Cytokinesis protein sepH (Q5B4Z3; by similarity); bud32, EKC/KEOPS complex subunit bud32 (Q5BAB7; by similarity); ssn3, Serine/threonine-protein kinase ssn3 (Q5BAE1); ste20, Serine/threonine-protein kinase ste20 (Q5BBL3); atg1, Serine/threonine-protein kinase atg1 (Q5BCU8; by similarity); tel1, Serine/threonine-protein kinase tel1 (Q5BHE2); ptkA, Serine/threonine-protein kinase bur1 (Q96VK3); mpkC, Mitogen-activated protein kinase mpkC (Q9HG11); hog1, Mitogen-activated protein kinase hog1 (Q9P419; physiological direction left-to-right; by similarity)
- Bacillus subtilis (strain 168): ybdM, Probable serine/threonine-protein kinase YbdM (O31435); yrzF, Putative serine/threonine-protein kinase YrzF (O32057); prkC, Serine/threonine-protein kinase PrkC (O34507; experimental; PMID:12399479, PMID:12406230, PMID:18984160, PMID:19246764); spoIIAB, Anti-sigma F factor (P10728); rsbW, Serine-protein kinase RsbW (P17904); yabT, Serine/threonine-protein kinase YabT (P37562; physiological direction left-to-right; experimental; PMID:29619013); rsbT, Serine/threonine-protein kinase RsbT (P42411)
- Bos taurus (Bovine): PKN1, Serine/threonine-protein kinase N1 (A1A4I4; by similarity); MAP3K7, Mitogen-activated protein kinase kinase kinase 7 (A2VDU3; by similarity); STK38, Serine/threonine-protein kinase 38 (A2VDV2; by similarity); PLK4, Serine/threonine-protein kinase PLK4 (A2VDZ4; by similarity); EIF2AK3, Eukaryotic translation initiation factor 2-alpha kinase 3 (A5D791; physiological direction left-to-right; by similarity); MAPK7, Mitogen-activated protein kinase 7 (A5PKJ4); RAF1, RAF proto-oncogene serine/threonine-protein kinase (A7E3S4; physiological direction left-to-right; by similarity); CSNK1G1, Casein kinase I isoform gamma-1 (A7E3X2); SGK1, Serine/threonine-protein kinase Sgk1 (A7MB74); MAP3K13, Mitogen-activated protein kinase kinase kinase 13 (A7MBB4); CDK12, Cyclin-dependent kinase 12 (E1BB50); CDK13, Cyclin-dependent kinase 13 (E1BB52); MASTL, Serine/threonine-protein kinase greatwall (E1BFR5; by similarity); STK10, Serine/threonine-protein kinase 10 (E1BK52); NLK, Serine/threonine-protein kinase NLK (E1BMN8; by similarity); AAK1, AP2-associated protein kinase 1 (F1MH24; by similarity); PRKG1, cGMP-dependent protein kinase 1 (P00516); PRKACA, cAMP-dependent protein kinase catalytic subunit alpha (P00517; by similarity); PRKCA, Protein kinase C alpha type (P04409; by similarity); PRKCB, Protein kinase C beta type (P05126; by similarity); PRKCG, Protein kinase C gamma type (P05128; by similarity); PRKACB, cAMP-dependent protein kinase catalytic subunit beta (P05131); CSNK2A2, Casein kinase II subunit alpha' (P20427); CSNK1B, Casein kinase I isoform beta (P35507); CSNK1D, Casein kinase I isoform delta (P35508; physiological direction left-to-right; by similarity); CSNK1G3, Casein kinase I isoform gamma-3 (P35509); MAPK1, Mitogen-activated protein kinase 1 (P46196); CDK1, Cyclin-dependent kinase 1 (P48734; by similarity); NME1, Nucleoside diphosphate kinase A (P52175; physiological direction left-to-right; by similarity); CSNK1A1, Casein kinase I isoform alpha (P67827); CSNK2A1, Casein kinase II subunit alpha (P68399; by similarity); AKT1, RAC-alpha serine/threonine-protein kinase (Q01314); CDK5, Cyclin-dependent kinase 5 (Q02399); PRP4K, Serine/threonine-protein kinase PRP4 homolog (Q08DZ2; physiological direction left-to-right; by similarity); PAK1, Serine/threonine-protein kinase PAK 1 (Q08E52; by similarity); PSKH1, Serine/threonine-protein kinase H1 (Q0V7M1); STK33, Serine/threonine-protein kinase 33 (Q0VD22); STK40, Serine/threonine-protein kinase 40 (Q17QV9); TNK2, Activated CDC42 kinase 1 (Q17R13; experimental; PMID:9312079); RIOK3, Serine/threonine-protein kinase RIO3 (Q1RMT7; physiological direction left-to-right; by similarity); IRAK4, Interleukin-1 receptor-associated kinase 4 (Q1RMT8); ROCK2, Rho-associated protein kinase 2 (Q28021); CAMK2D, Calcium/calmodulin-dependent protein kinase type II subunit delta (Q2HJF7); HASPIN, Serine/threonine-protein kinase haspin (Q2KIP2; by similarity); IRAK1, Interleukin-1 receptor-associated kinase 1 (Q2LGB3); AURKA, Aurora kinase A (Q2TA06; by similarity); PLK1, Serine/threonine-protein kinase PLK1 (Q2TA25; by similarity); CDK10, Cyclin-dependent kinase 10 (Q2TBL8); CDK4, Cyclin-dependent kinase 4 (Q32KY4); LIMK2, LIM domain kinase 2 (Q32L23; physiological direction left-to-right; by similarity); VRK1, Serine/threonine-protein kinase VRK1 (Q32PI1; by similarity); CAMK2B, Calcium/calmodulin-dependent protein kinase type II subunit beta (Q3MHJ9); STK25, Serine/threonine-protein kinase 25 (Q3SWY6; by similarity); CLK3, Dual specificity protein kinase CLK3 (Q3SX21); MAPKAPK3, MAP kinase-activated protein kinase 3 (Q3SYZ2); RIPK2, Receptor-interacting serine/threonine-protein kinase 2 (Q3SZJ2; physiological direction left-to-right; by similarity); TSSK1B, Testis-specific serine/threonine-protein kinase 1 (Q3SZW1; by similarity); MAPK13, Mitogen-activated protein kinase 13 (Q3T0N5); DSTYK, Dual serine/threonine and tyrosine protein kinase (Q4TVR5); MKNK1, MAP kinase-interacting serine/threonine-protein kinase 1 (Q58D94; by similarity); STK4, Serine/threonine-protein kinase 4 (Q5E9L6; physiological direction left-to-right; by similarity); MAP2K6, Dual specificity mitogen-activated protein kinase kinase 6 (Q5E9X2); CDK2, Cyclin-dependent kinase 2 (Q5E9Y0; by similarity); CDK9, Cyclin-dependent kinase 9 (Q5EAB2; physiological direction left-to-right; by similarity); RPS6KB1, Ribosomal protein S6 kinase beta-1 (Q6TJY3; by similarity); AURKB, Aurora kinase B (Q7YRC6; by similarity); ROCK1, Rho-associated protein kinase 1 (Q8MIT6; physiological direction left-to-right; by similarity); IKBKB, Inhibitor of nuclear factor kappa-B kinase subunit beta (Q95KV0; by similarity); PIM1, Serine/threonine-protein kinase pim-1 (Q9N0P9)
- Brassica napus (Rape): M3KE1, MAP3K epsilon protein kinase 1 (A0A078CGE6; experimental; PMID:11489177); Shaggy-related protein kinase theta (O04160)
- Caenorhabditis elegans: mlk-1, Mitogen-activated protein kinase kinase kinase mlk-1 (A0A0K3AV08; experimental; PMID:15116070, PMID:20008556); dyf-5, Serine/threonine-protein kinase dyf-5 (B3WFY8; by similarity); gcn-2, Eukaryotic translation initiation factor 2-alpha kinase gcn-2 (D0Z5N4; by similarity); ttn-1, Titin homolog (G4SLH0; experimental; PMID:12381307, PMID:18390597); sma-5, Mitogen-activated protein kinase sma-5 (G5EBT1; by similarity); ark-1, Ack-related non-receptor tyrosine kinase (G5EBZ8; by similarity); cdk-5, Cyclin-dependent-like kinase 5 (G5ECH7; experimental; PMID:20510931); pik-1, Pelle-like serine/threonine-protein kinase pik-1 (G5ECP4; by similarity); sel-5, Serine/threonine-protein kinase sel-5 (G5ECQ3; curator inference); sek-1, Dual specificity mitogen-activated protein kinase kinase sek-1 (G5EDF7; experimental; PMID:11751572); jkk-1, Dual specificity mitogen-activated protein kinase kinase jkk-1 (G5EDT6; experimental; PMID:10393177); gck-3, Germinal center kinase 3 (G5EEN4; experimental; PMID:18049475, PMID:20595048); ksr-1, Kinase suppressor of Ras A (G5EFD2; curator inference); nekl-3, Serine/threonine-protein kinase nekl-3 (G5EFM9; by similarity); pak-2, Serine/threonine-protein kinase pak-2 (G5EFU0; by similarity); cdk-7, Cyclin-dependent kinase 7 (G5EFV5; by similarity); max-2, Serine/threonine-protein kinase max-2 (G5EGQ3; experimental; PMID:20008556); zak-1, Mitogen-activated protein kinase kinase kinase zak-1 (H2KZW3; physiological direction left-to-right; by similarity); gck-1, Germinal center kinase 1 (H2L099; by similarity); air-2, Aurora/IPL1-related protein kinase 2 (O01427); smg-1, Serine/threonine-protein kinase smg-1 (O01510); mrck-1, Serine/threonine-protein kinase mrck-1 (O01583; curator inference; PMID:36854301); dlk-1, Mitogen-activated protein kinase kinase kinase dlk-1 (O01700; by similarity); nekl-2, Serine/threonine-protein kinase nekl-2 (O01775; by similarity); wee-1.3, Membrane-associated tyrosine- and threonine-specific cdc2-inhibitory kinase wee-1.3 (O18209); kgb-1, GLH-binding kinase 1 (O44408; experimental; PMID:15116070); pmk-3, Mitogen-activated protein kinase pmk-3 (O44514; experimental; PMID:11703092); riok-1, Serine/threonine-protein kinase RIO1 (O44959; by sequence model); dapk-1, Death-associated protein kinase dapk-1 (O44997; by similarity); wts-1, Serine/threonine-protein kinase WARTS homolog (O45797; by similarity); dkf-2, Serine/threonine-protein kinase dkf-2 (O45818; experimental; PMID:17728253, PMID:19371715); cdk-2, Cyclin-dependent kinase 2 (O61847; by similarity); unc-43, Calcium/calmodulin-dependent protein kinase type II (O62305; experimental; PMID:16079277); egl-4, cGMP-dependent protein kinase egl-4 (O76360; experimental; PMID:11181837, PMID:12571101, PMID:21573134); kin-3, Casein kinase II subunit alpha (P18334); kin-1, cAMP-dependent protein kinase catalytic subunit (P21137; experimental; PMID:9299544); ikke-1, Inhibitor of nuclear factor kappa-B kinase epsilon subunit homolog 1 (P32742; by sequence model); tlk-1, Serine/threonine-protein kinase tousled-like 1 (P34314); plk-1, Serine/threonine-protein kinase plk-1 (P34331); K06H7.8, Putative serine/threonine-protein kinase K06H7.1 (P34516); cdk-1, Cyclin-dependent kinase 1 (P34556); ZK507.1, Putative serine/threonine-protein kinase ZK507.1 (P34633); riok-3, Serine/threonine-protein kinase RIO3 (P34649; curator inference); tpa-1, Protein kinase C-like 1 (P34722); pkc-1, Protein kinase C-like 1B (P34885); mpk-1, Mitogen-activated protein kinase mpk-1 (P39745; experimental; PMID:20624915); kin-19, Casein kinase I isoform alpha (P42168); C03C10.2, Putative casein kinase I C03C10.2 (P42169); aak-1, 5'-AMP-activated protein kinase catalytic subunit alpha-1 (P45894); kin-18, Serine/threonine-protein kinase SULU (P46549; by similarity); cdk-12, Cyclin-dependent kinase 12 (P46551; experimental; PMID:23903194); nekl-4, Serine/threonine-protein kinase D1044.8 (P84199; curator inference; PMID:9851916); cdk-8, Cyclin-dependent kinase 8 (P90866); pkc-2, Protein kinase C-like 2 (P90980); let-502, Rho-associated protein kinase let-502 (P92199; by similarity); spk-1, Serine/threonine-protein kinase spk-1 (Q03563); lin-45, Raf homolog serine/threonine-protein kinase (Q07292); pink-1, Serine/threonine-protein kinase pink-1, mitochondrial (Q09298); cdk-11.1, Cyclin-dependent kinase 11.1 (Q09437; by similarity); ire-1, Serine/threonine-protein kinase/endoribonuclease ire-1 (Q09499); gskl-1, Putative serine/threonine-protein kinase gskl-1 (Q09595; curator inference; PMID:35635101); mek-2, Dual specificity mitogen-activated protein kinase kinase mek-2 (Q10664); C01C4.3, Putative serine/threonine-protein kinase C01C4.3 (Q11090); mapk-15, Mitogen-activated protein kinase 15 (Q11179; by similarity); pmk-1, Mitogen-activated protein kinase pmk-1 (Q17446; experimental; PMID:11703092, PMID:16166371, PMID:22308034); pak-1, Serine/threonine-protein kinase pak-1 (Q17850; experimental; PMID:8824291); akt-1, Serine/threonine-protein kinase akt-1 (Q17941); rskn-2, Putative ribosomal protein S6 kinase alpha-2 (Q18846); pek-1, Eukaryotic translation initiation factor 2-alpha kinase pek-1 (Q19192; experimental; PMID:10677345); pkc-3, Protein kinase C-like 3 (Q19266; experimental; PMID:9422779); sad-1, Serine/threonine kinase SAD-1 (Q19469; experimental; PMID:20023164); vrk-1, Serine/threonine-protein kinase VRK1 (Q19848; experimental; PMID:17170708); wee-1.1, Membrane-associated tyrosine- and threonine-specific cdc2-inhibitory kinase wee-1.1 (Q20085); mkk-4, MAP kinase kinase mkk-4 (Q20347); prk-2, Serine/threonine-protein kinase prk-2 (Q20443; by similarity); kin-20, Casein kinase I isoform delta (Q20471; curator inference; PMID:31910362); plk-3, Serine/threonine-protein kinase plk-3 (Q20845); kin-29, Serine/threonine-protein kinase kin-29 (Q21017; experimental; PMID:15840165); nsy-1, Mitogen-activated protein kinase kinase kinase nsy-1 (Q21029; experimental; PMID:11336672, PMID:11751572); mek-1, Dual specificity mitogen-activated protein kinase kinase mek-1 (Q21307; experimental; PMID:15116070); mak-1, MAP kinase-activated protein kinase mak-1 (Q21360; experimental; PMID:25851606); rskn-1, Putative ribosomal protein S6 kinase alpha-1 (Q21734); bub-1, Mitotic checkpoint serine/threonine-protein kinase bub-1 (Q21776; experimental; PMID:24567362); atl-1, Serine/threonine-protein kinase ATR (Q22258); unc-51, Serine/threonine-protein kinase unc-51 (Q23023; experimental; PMID:15539493); mig-15, Serine/threonine-protein kinase mig-15 (Q23356); cdk-11.2, Cyclin-dependent kinase 11.2 (Q23357; by similarity); unc-22, Twitchin (Q23551; experimental; PMID:18390597); sax-1, Serine/threonine-protein kinase sax-1 (Q2L6W9; by similarity); sgk-1, Serine/threonine-protein kinase sgk-1 (Q2PJ68; experimental; PMID:15068796); ckk-1, Calcium/calmodulin-dependent protein kinase kinase (Q3Y416; experimental; PMID:10336483, PMID:10428833, PMID:12231504); F47F2.1, cAMP-dependent protein kinase, catalytic subunit-like (Q7JP68; by similarity); mnk-1, MAP kinase-interacting serine/threonine-protein kinase mnk-1 (Q8I113; by similarity); pct-1, Cyclin-dependent kinase 17 (Q8I7M8; experimental; PMID:20510931); hpk-1, Homeodomain-interacting protein kinase 1 (Q8MQ70; by similarity); pmk-2, Mitogen-activated protein kinase pmk-2 (Q8MXI4; experimental; PMID:11703092); F31E3.2, Putative serine/threonine-protein kinase F31E3.2 (Q8MYQ1; by similarity); csnk-1, Casein kinase I gamma (Q8WQ99; by similarity); jnk-1, Stress-activated protein kinase jnk-1 (Q8WQG9; experimental; PMID:10393177, PMID:11566876, PMID:11738026, PMID:15767565); mbk-1, Dual specificity tyrosine-phosphorylation-regulated kinase mbk-1 (Q8WQL7; experimental; PMID:12618396); spe-6, Serine/threonine-protein kinase spe-6 (Q95PZ9; curator inference); riok-2, Serine/threonine-protein kinase RIO2 (Q95Q34; by similarity); let-363, Target of rapamycin homolog (Q95Q95); zyg-8, Serine/threonine-protein kinase zyg-8 (Q95QC4; by similarity); aak-2, 5'-AMP-activated protein kinase catalytic subunit alpha-2 (Q95ZQ4); mak-2, MAP kinase-activated protein kinase mak-2 (Q965G5; by similarity); par-4, Serine/threonine-protein kinase par-4 (Q9GN62; by similarity); zyg-1, Probable serine/threonine-protein kinase zyg-1 (Q9GT24); plk-2, Serine/threonine-protein kinase plk-2 (Q9N2L7; experimental; PMID:22018921); atm-1, Serine/threonine-protein kinase ATM (Q9N3Q4; by similarity); chk-1, Serine/threonine-protein kinase chk-1 (Q9N3Z3); rsks-1, Ribosomal protein S6 kinase beta (Q9NAH6; by sequence model); cst-1, Serine/threonine-protein kinase cst-1 (Q9NB31); flr-4, Serine/threonine-protein kinase flr-4 (Q9NLA1); cdk-9, Probable cyclin-dependent kinase 9 (Q9TVL3); par-1, Serine/threonine-protein kinase par-1 (Q9TW45; by similarity); cmk-1, Calcium/calmodulin-dependent protein kinase type 1 (Q9TXJ0; experimental; PMID:10428833, PMID:12231504, PMID:26725111); lrk-1, Leucine-rich repeat serine/threonine-protein kinase 1 (Q9TZM3; by similarity); chk-2, Serine/threonine-protein kinase chk-2 (Q9U1Y5; by similarity); cdkl-1, Cyclin-dependent kinase-like 1 (Q9U2H1); lit-1, Serine/threonine kinase NLK (Q9U9Y8; by similarity); mom-4, Mitogen-activated protein kinase kinase kinase mom-4 (Q9XTC6; experimental; PMID:10391246, PMID:11323434); mbk-2, Dual specificity tyrosine-phosphorylation-regulated kinase mbk-2 (Q9XTF3; experimental; PMID:17869113, PMID:18199581, PMID:19879842, PMID:25535836); akt-2, Serine/threonine-protein kinase akt-2 (Q9XTG7); cdk-4, Cyclin-dependent kinase 4 homolog (Q9XTR1; experimental; PMID:25562820); famk-1, Extracellular serine/threonine protein kinase CeFam20 (Q9XTW2; experimental; PMID:23754375); dkf-1, Serine/threonine-protein kinase dkf-1 (Q9XUJ7; experimental; PMID:16613841, PMID:16613842, PMID:17728253); pdk-1, 3-phosphoinositide-dependent protein kinase 1 (Q9Y1J3); pig-1, Maternal embryonic leucine zipper kinase (U4PR86; by similarity); wnk-1, Serine/threonine-protein kinase WNK (X5M5N0; experimental; PMID:18049475)
- Candida albicans (strain SC5314 / ATCC MYA-2876) (Yeast): YCK2, Serine/threonine protein kinase YCK2 (A0A1D8PKB4; experimental; PMID:31924499); CST20, Serine/threonine-protein kinase CST20 (P0CY24); CDC28, Cyclin-dependent kinase 1 (P43063; by similarity); DBF2, Cell cycle protein kinase DBF2 (Q59KM8); MEC1, Serine/threonine-protein kinase MEC1 (Q59LR2); HRR25, Serine/threonine protein kinase HRR25 (Q59S64; curator inference; PMID:35663022); IPL1, Aurora kinase (Q59S66); GIN4, Serine/threonine-protein kinase GIN4 (Q59W62); CEK1, Extracellular signal-regulated kinase 1 (Q5A1D3); PKH2, Serine/threonine-protein kinase PKH2 (Q5A3P6); ATG1, Serine/threonine-protein kinase ATG1 (Q5A649; by similarity); HST7, Serine/threonine-protein kinase STE7 homolog (Q5A6T5); PRK1, Actin-regulating kinase PRK1 (Q5A961); MKC1, Mitogen-activated protein kinase MKC1 (Q5AAG6); TEL1, Serine/threonine-protein kinase TEL1 (Q5ABX0); HSL1, Serine/threonine-protein kinase HSL1 (Q5AG71); BUD32, EKC/KEOPS complex subunit BUD32 (Q5AGC7; by similarity); SCH9, Serine/threonine-protein kinase SCH9 (Q5AHG6); SSN3, Serine/threonine-protein kinase SSN3 (Q5AHK2); CBK1, Serine/threonine-protein kinase CBK1 (Q5AP53); SWE1, Mitosis inhibitor protein kinase SWE1 (Q5AP97); CLA4, Serine/threonine-protein kinase CLA4 (Q5APR8); HOG1, Mitogen-activated protein kinase HOG1 (Q92207; physiological direction left-to-right; by similarity); CRK1, Serine/threonine-protein kinase BUR1 (Q9Y7W4)
- Carassius auratus (Goldfish): cdk2, Cyclin-dependent kinase 2 (P43450; experimental; PMID:1339336); cdk7, Cyclin-dependent kinase 7 (P51953; by similarity); cdk1, Cyclin-dependent kinase 1 (P51958; by similarity)
- Chlamydia trachomatis serovar L2 (strain ATCC VR-902B / DSM 19102 / 434/Bu): pkn1, Serine/threonine-protein kinase Pkn1 (A0A0H3MBJ2; experimental; PMID:14500499); pknD, Serine/threonine-protein kinase PknD (P0DPS9; experimental; PMID:14500499)
- Chlamydomonas reinhardtii (Chlamydomonas smithii): STT7, Serine/threonine-protein kinase stt7, chloroplastic (Q84V18); PHOT, Phototropin (Q8LPD9; physiological direction left-to-right; experimental; PMID:15695460, PMID:24285544)
- Cricetulus griseus (Chinese hamster) (Cricetulus barabensis griseus): CDK2, Cyclin-dependent kinase 2 (O55076; experimental; PMID:11506705); PRKACA, cAMP-dependent protein kinase catalytic subunit alpha (P25321; by similarity); PRKACB, cAMP-dependent protein kinase catalytic subunit beta (P68180); MAP2K1, Dual specificity mitogen-activated protein kinase kinase 1 (Q63980)
- Cryptococcus neoformans (strain H99 / ATCC 208821 / CBS 10515 / FGSC 9487) (Cryptococcus neoformans var. grubii serotype A): CCK1, Serine/threonine protein kinase CCK1 (J9VED5; experimental; PMID:21926330); PDK1, Serine/threonine-protein kinase PDK1 (J9VH94; by similarity); YPK1, Serine/threonine-protein kinase YPK1 (J9W0G9; by similarity); HOG1, Mitogen-activated protein kinase HOG1 (Q56R42; physiological direction left-to-right; by similarity)
- Cyprinus carpio (Common carp): mapk8b, Mitogen-activated protein kinase 8B (O42099); map2k2, Dual specificity mitogen-activated protein kinase kinase 2 (Q90321); mapk8a, Mitogen-activated protein kinase 8A (Q90327); mapk14a, Mitogen-activated protein kinase 14A (Q90336); mapk14b, Mitogen-activated protein kinase 14B (Q9I958; experimental; PMID:10880959)
- Cytospora chrysosperma (Cytospora canker fungus) (Sphaeria chrysosperma): Ste11, Mitogen-activated protein kinase kinase kinae Ste11 (A0A423V942; physiological direction left-to-right; curator inference; PMID:38225467); Ste7, Mitogen-activated protein kinase kinase Ste7 (A0A423VZH2; physiological direction left-to-right; curator inference; PMID:38225467); Pmk1, Mitogen-activated protein kinase Pmk1 (A0A423WA64; physiological direction left-to-right; experimental; PMID:35735975)
- Deinococcus radiodurans (strain ATCC 13939 / DSM 20539 / JCM 16871 / CCUG 27074 / LMG 4051 / NBRC 15346 / NCIMB 9279 / VKM B-1422 / R1): rqkA, DNA damage-responsive serine/threonine-protein kinase RqkA (Q9RRH3; experimental; PMID:20633226, PMID:23994692)
- Dictyostelium discoideum (Social amoeba): svkA, Serine/threonine-protein kinase svkA (O61122); krsA, Serine/threonine-protein kinase 4 homolog A (O61125); DDB_G0286997, Probable LIM domain-containing serine/threonine-protein kinase DDB_G0286997 (P0CD62); pkgB, Protein kinase 2 (P28178); pkaC, cAMP-dependent protein kinase catalytic subunit (P34099); pkaD, Developmentally-regulated protein kinase 1 (P34100); fhkC, Probable serine/threonine-protein kinase fhkC (P34101); pkgC, Protein kinase 3 (P34102); pkgD, Protein kinase 4 (P34103); cdk1, Cyclin-dependent kinase 1 (P34112); cdk5, Cyclin-dependent kinase 5 homolog (P34117); erkA, Extracellular signal-regulated kinase 1 (P42525); pkbA, RAC family serine/threonine-protein kinase homolog (P54644); cdk7, Cyclin-dependent kinase 7 (P54685); casK, Casein kinase II subunit alpha (Q02720); pXi, Probable serine/threonine-protein kinase pXi (Q1ZXC8); roco5, Probable serine/threonine-protein kinase roco5 (Q1ZXD6); fhkB, Probable serine/threonine-protein kinase fhkB (Q1ZXH2); DDB_G0278845, Probable serine/threonine-protein kinase DDB_G0278845 (Q1ZXI5); DDB_G0267566, Probable serine/threonine-protein kinase DDB_G0267566 (Q1ZXR2); kinX, Probable serine/threonine-protein kinase kinX (Q23915); pakE, Serine/threonine-protein kinase pakE (Q54B33; by similarity); DDB_G0293958, Probable serine/threonine-protein kinase DDB_G0293958 (Q54B48); dyrk2, Probable serine/threonine-protein kinase dyrk2 (Q54BC9); fhkA, Probable serine/threonine-protein kinase fhkA (Q54BF0); DDB_G0293276, Probable serine/threonine-protein kinase DDB_G0293276 (Q54C18); DDB_G0293292, Probable serine/threonine-protein kinase DDB_G0293292 (Q54C38); kxcB, Kinase and exchange factor for Rac B (Q54C71; by similarity); DDB_G0292550, Probable cyclin-dependent serine/threonine-protein kinase DDB_G0292550 (Q54D75); DDB_G0292350, Probable serine/threonine-protein kinase DDB_G0292350 (Q54DC8; by similarity); mrkA, Probable serine/threonine-protein kinase MARK-A (Q54DF2); cdc7, Probable serine/threonine-protein kinase cdc7 (Q54DK3); DDB_G0291918, Probable serine/threonine-protein kinase DDB_G0291918 (Q54DY0); DDB_G0291842, Probable protein kinase DDB_G0291842 (Q54E34); DDB_G0291516, Probable serine/threonine-protein kinase DDB_G0291516 (Q54EG9); DDB_G0291664, Probable serine/threonine-protein kinase DDB_G0291664 (Q54EM1); atr1, Probable serine/threonine-protein kinase atr1 (Q54ER4); DDB_G0291350, Probable serine/threonine-protein kinase DDB_G0291350 (Q54ET3); dst3, Serine/threonine-protein kinase dst3 (Q54EY4; by similarity); DDB_G0291133, Probable protein kinase DDB_G0291133 (Q54F40); DDB_G0290859, Probable serine/threonine-protein kinase DDB_G0290859 (Q54FH3); DDB_G0290621, Probable serine/threonine-protein kinase DDB_G0290621 (Q54FR9); shkE, Dual specificity protein kinase shkE (Q54G43); kxcA, Kinase and exchange factor for Rac A (Q54GY6); kinY, Probable serine/threonine-protein kinase kinY (Q54H05); drkB, Probable serine/threonine-protein kinase drkB (Q54H45); drkA, Probable serine/threonine-protein kinase drkA (Q54H46); arkA, Ankyrin repeat-containing protein kinase A (Q54HC6); ndrD, Probable serine/threonine-protein kinase ndrD (Q54HD2); pyk3, Dual specificity protein kinase pyk3 (Q54I36); irlE, Probable serine/threonine-protein kinase irlE (Q54IE8); DDB_G0288795, Probable serine/threonine-protein kinase DDB_G0288795 (Q54IF2); ndrB, Probable serine/threonine-protein kinase ndrB (Q54IH8); shkB, Dual specificity protein kinase shkB (Q54IP4); DDB_G0288147, Probable serine/threonine-protein kinase DDB_G0288147 (Q54JC7); dst4, Serine/threonine-protein kinase dst4 (Q54JG7; by similarity); mkcC, Probable serine/threonine-protein kinase mkcC (Q54JQ1; by similarity); DDB_G0287001, Probable LIM domain-containing serine/threonine-protein kinase DDB_G0287001 (Q54L00); DDB_G0286841, Probable serine/threonine-protein kinase DDB_G0286841 (Q54L81); DDB_G0286627, Probable serine/threonine-protein kinase DDB_G0286627 (Q54LH8; by similarity); DDB_G0286481, Probable serine/threonine-protein kinase DDB_G0286481 (Q54LR6); DDB_G0286465, Probable serine/threonine-protein kinase DDB_G0286465 (Q54LU8); roco8, Probable serine/threonine-protein kinase roco8 (Q54M77); fhkD, Probable serine/threonine-protein kinase fhkD (Q54MH0); mrkB, Probable serine/threonine-protein kinase MARK-B (Q54MV2); mkcA, Probable serine/threonine-protein kinase mkcA (Q54MY9; by similarity); samkB, Probable serine/threonine-protein kinase samkB (Q54P26); ndrC, Probable serine/threonine-protein kinase ndrC (Q54P47); DDB_G0284491, Probable serine/threonine-protein kinase DDB_G0284491 (Q54PK8); pdkB, 3-phosphoinositide-dependent protein kinase B (Q54PK9); DDB_G0284251, Probable serine/threonine-protein kinase DDB_G0284251 (Q54PX0; by similarity); dhkG, Hybrid signal transduction histidine kinase G (Q54Q69); erkB, Extracellular signal-regulated kinase 2 (Q54QB1); nek1, Probable serine/threonine-protein kinase nek1 (Q54QD5); DDB_G0283821, Serine/threonine-protein kinase DDB_G0283821 (Q54QI2; curator inference); phg2, Serine/threonine-protein kinase phg2 (Q54QQ1); yakA, Probable serine/threonine-protein kinase yakA (Q54QV3); mkkA, Mitogen-activated protein kinase kinase kinase A (Q54R82; by similarity); DDB_G0283337, Probable serine/threonine-protein kinase DDB_G0283337 (Q54R95); DDB_G0283301, Probable serine/threonine-protein kinase DDB_G0283301 (Q54R98); cdk11, Cyclin-dependent kinase 11 (Q54RB2); shkA, Dual specificity protein kinase shkA (Q54RB7); iksA, Probable serine/threonine-protein kinase iksA (Q54RJ4); DDB_G0283065, Probable serine/threonine-protein kinase DDB_G0283065 (Q54RP7); DDB_G0282963, Probable serine/threonine-protein kinase DDB_G0282963 (Q54RR9); pakG, Serine/threonine-protein kinase pakG (Q54RV3; by similarity); DDB_G0282895, Probable serine/threonine-protein kinase DDB_G0282895 (Q54RZ7); vps15, Probable serine/threonine-protein kinase vps15 (Q54S77); DDB_G0282777, Probable serine/threonine-protein kinase DDB_G0282777 (Q54SC4); DDB_G0282417, Probable serine/threonine-protein kinase DDB_G0282417 (Q54SK3); rio2, Serine/threonine-protein kinase rio2 (Q54T05); drkC, Probable serine/threonine-protein kinase drkC (Q54TA1); mrkC, Probable serine/threonine-protein kinase MARK-C (Q54TA3); DDB_G0281745, Probable serine/threonine-protein kinase DDB_G0281745 (Q54TH6); drkD, Probable serine/threonine-protein kinase drkD (Q54TM7); mkcE, Probable serine/threonine-protein kinase mkcE (Q54TN4; by similarity); pdkA, Probable serine/threonine-protein kinase pdkA (Q54TW2); shkD, Dual specificity protein kinase shkD (Q54U31); 7tmk2, Seven transmembrane domain-containing serine/threonine-protein kinase 2 (Q54U65); clkA, Probable serine/threonine-protein kinase clkA (Q54UA9); dnapkcs, DNA-dependent protein kinase catalytic subunit (Q54UC0); mps1, Probable serine/threonine-protein kinase mps1 (Q54UL8); DDB_G0280717, Probable serine/threonine-protein kinase DDB_G0280717 (Q54UZ1); DDB_G0280643, Probable serine/threonine-protein kinase kinase DDB_G0280643 (Q54V35); DDB_G0280557, Probable serine/threonine-protein kinase kinase DDB_G0280557 (Q54V83); DDB_G0280461, Probable serine/threonine-protein kinase DDB_G0280461 (Q54VC0); rio1, Serine/threonine-protein kinase rio1 (Q54VD8); fhkE, Probable serine/threonine-protein kinase fhkE (Q54VI1); DDB_G0280133, Probable serine/threonine-protein kinase DDB_G0280133 (Q54VU4); DDB_G0280111, Probable serine/threonine-protein kinase DDB_G0280111 (Q54VV7); bud32, EKC/KEOPS complex subunit bud32 (Q54W07; by similarity); DDB_G0279719, Probable serine/threonine-protein kinase DDB_G0279719 (Q54WD7); prp4k, Serine/threonine-protein kinase prpf4B (Q54WE5; physiological direction left-to-right; by similarity); lkb1, Serine/threonine-protein kinase stk11 homolog (Q54WJ0); roco6, Probable serine/threonine-protein kinase roco6 (Q54WS5); DDB_G0279405, Probable serine/threonine-protein kinase DDB_G0279405 (Q54WW7); aurK, Aurora kinase (Q54WX4); DDB_G0278901, Probable serine/threonine-protein kinase DDB_G0278901 (Q54XJ4; by similarity); fray1, Serine/threonine-protein kinase fray1 (Q54XL6; by similarity); rckA, RGS domain-containing serine/threonine-protein kinase A (Q54XQ2); DDB_G0278535, Probable serine/threonine-protein kinase DDB_G0278535 (Q54XX5); DDB_G0278521, Probable serine/threonine-protein kinase DDB_G0278521 (Q54XY6); DDB_G0278509, Probable serine/threonine-protein kinase DDB_G0278509 (Q54XZ5); DDB_G0278487, Probable cyclin-dependent serine/threonine-protein kinase DDB_G0278487 (Q54Y06); ndrA, Probable serine/threonine-protein kinase ndrA (Q54Y26); shkC, Dual specificity protein kinase shkC (Q54Y55); DDB_G0278665, Probable serine/threonine-protein kinase DDB_G0278665 (Q54Y90); snfA, 5'-AMP-activated serine/threonine-protein kinase catalytic subunit alpha (Q54YF2); DDB_G0277989, Probable serine/threonine-protein kinase DDB_G0277989 (Q54YZ5); DDB_G0277539, Probable protein kinase DDB_G0277539 (Q54ZN3); DDB_G0277071, Probable serine/threonine-protein kinase DDB_G0277071 (Q550K8); ifkB, Probable serine/threonine-protein kinase ifkB (Q550L8); fray2, Serine/threonine-protein kinase fray2 (Q551H4; by similarity); DDB_G0276181, Probable serine/threonine-protein kinase DDB_G0276181 (Q552C1); zak2, Dual specificity protein kinase zak2 (Q552C6); pkgA, Probable serine/threonine-protein kinase pkgA (Q552E9); fnkE, Probable serine/threonine-protein kinase fnkE (Q552Z2; by similarity); smg1, Probable serine/threonine-protein kinase smg1 (Q553E9); DDB_G0272797, Putative cyclin-dependent serine/threonine-protein kinase DDB_G0272797/DDB_G0274007 (Q556J6); irlF-1, Probable serine/threonine-protein kinase irlF (Q556Q3); pakH-1, Serine/threonine-protein kinase pakH (Q556S2; by similarity); cak1-1, Casein kinase I (Q556Y4); irlB-1, Probable serine/threonine-protein kinase irlB (Q557G1); ifkA, Probable serine/threonine-protein kinase ifkA (Q558U1); irlA, Probable serine/threonine-protein kinase irlA (Q559A2); DDB_G0272282, Probable serine/threonine-protein kinase DDB_G0272282 (Q559T8); DDB_G0272254, Probable serine/threonine-protein kinase DDB_G0272254 (Q55A09); DDB_G0272092, Probable serine/threonine-protein kinase DDB_G0272092 (Q55A55); DDB_G0271402, Probable serine/threonine-protein kinase DDB_G0271402 (Q55BA0); nek2, Probable serine/threonine-protein kinase nek2 (Q55BN8); DDB_G0270146, Probable serine/threonine-protein kinase DDB_G0270146 (Q55CA6; by similarity); mkcF, Probable serine/threonine-protein kinase mkcF (Q55CE0; by similarity); mekA, Dual specificity mitogen-activated protein kinase kinase 1 (Q55CL6; by similarity); samkC, Probable serine/threonine-protein kinase samkC (Q55CW2); samkA, Probable serine/threonine-protein kinase samkA (Q55CW3); gdt8, Probable serine/threonine-protein kinase gdt8 (Q55CY9); gdt2, Probable serine/threonine-protein kinase gdt2 (Q55CZ1); pakA, Serine/threonine-protein kinase pakA (Q55D99); pakD, Serine/threonine-protein kinase pakD (Q55DD4; by similarity); irlC, Probable serine/threonine-protein kinase irlC (Q55DJ8); irlD, Probable serine/threonine-protein kinase irlD (Q55DJ9); DDB_G0269628, Probable serine/threonine-protein kinase DDB_G0269628 (Q55DK2); gdt4, Probable serine/threonine-protein kinase gdt4 (Q55DU7); pats1, Probable serine/threonine-protein kinase pats1 (Q55E58); gefX, RasGEF domain-containing serine/threonine-protein kinase X (Q55EC7); DDB_G0268876, Probable serine/threonine-protein kinase DDB_G0268876 (Q55EI8); DDB_G0268642, Probable serine/threonine-protein kinase DDB_G0268642 (Q55F45); DDB_G0268078, Probable serine/threonine-protein kinase DDB_G0268078 (Q55FJ6); krsB, Serine/threonine-protein kinase 4 homolog B (Q55FS2); tsuA, Probable serine/threonine-protein kinase tsuA (Q55FT4); fnkB, Probable serine/threonine-protein kinase fnkB (Q55FV4; by similarity); DDB_G0268550, Probable serine/threonine-protein kinase DDB_G0268550 (Q55FV5; by similarity); dst2, Serine/threonine-protein kinase dst2 (Q55GC2; by similarity); roco7, Probable serine/threonine-protein kinase roco7 (Q55GE6); DDB_G0267686, Probable serine/threonine-protein kinase DDB_G0267686 (Q55GG4); ireA, Probable serine/threonine-protein kinase ireA (Q55GJ2); cdk10, Probable cyclin-dependent kinase 10 (Q55GS4); DDB_G0267514, Probable serine/threonine-protein kinase DDB_G0267514 (Q55GU0); pakC, Serine/threonine-protein kinase pakC (Q55GV3; experimental; PMID:15483055); gdt9, Probable serine/threonine-protein kinase gdt9 (Q5VJL3); vwkA, Alpha-protein kinase vwkA (Q6B9X6); roco11, Probable serine/threonine-protein kinase roco11 (Q6XHA5); roco9, Probable serine/threonine-protein kinase roco9 (Q6XHA7); roco4, Probable serine/threonine-protein kinase roco4 (Q6XHB2); zakA, Dual specificity protein kinase zakA (Q75JK0); ifkC, Probable serine/threonine-protein kinase ifkC (Q75JN1); dyrk1, Probable serine/threonine-protein kinase dyrk1 (Q76NV1); DDB_G0277165, Probable serine/threonine-protein kinase DDB_G0277165 (Q76P07); fnkA, Probable serine/threonine-protein kinase fnkA (Q869L4; by similarity); pakB, Serine/threonine-protein kinase pakB (Q869N2; experimental; PMID:15509655, PMID:8900194, PMID:9774403); pakF, Serine/threonine-protein kinase pakF (Q869T7; by similarity); DDB_G0275165, Probable serine/threonine-protein kinase DDB_G0275165 (Q869X3); sky1, Probable serine/threonine-protein kinase sky1 (Q86A12); DDB_G0271538, Probable serine/threonine-protein kinase DDB_G0271538 (Q86AE1); spkA-1, Stress-activated protein kinase alpha (Q86AT8); tor, Serine/threonine-protein kinase tor (Q86C65); atg1, Serine/threonine-protein kinase atg1 (Q86CS2; by similarity); DDB_G0271682, Probable serine/threonine-protein kinase DDB_G0271682 (Q86HG9); PLK, Probable serine/threonine-protein kinase PLK (Q86HN7); DDB_G0276461, Probable serine/threonine-protein kinase DDB_G0276461 (Q86HW6); nek3, Probable serine/threonine-protein kinase nek3 (Q86I06); dst1, Serine/threonine-protein kinase dst1 (Q86IX1; by similarity); gbpC, Cyclic GMP-binding protein C (Q8MVR1); DDB_G0277449, Probable serine/threonine-protein kinase DDB_G0277449 (Q8MYF1); qkgA-1, Probable serine/threonine-protein kinase qkgA (Q8SSS9); mkcD, Probable serine/threonine-protein kinase mkcD (Q8SSV3; by similarity); DDB_G0276527, Bifunctional serine/threonine-protein kinase/NEDD4-like E3 ubiquitin-protein ligase (Q8SSY6); sepA, Serine/threonine-protein kinase sepA (Q8T2I8; by similarity); cdk8, Probable cyclin-dependent kinase 8 (Q95YH0); mkcB, Probable serine/threonine-protein kinase mkcB (Q9NGW9; by similarity)
